Candidate Drosophila melanogaster genes, from OCR of the figure and alias matching: Gp150, neur, Pen, bib, gro, sca, sno, sens, ttk, trio, emc, baz

Caption: ‘Lateral inhibition’ and ‘asymmetric cell division’ category genes with interactions are displayed as a network map. Genes are shown as nodes (node shape/colour denotes phenotype: gain, red circle; loss, green circle; both gain and loss, yellow circle; socket or hair duplication, blue triangle; completely lethal, black diamond; control genes with no phenotype in gain, loss, socket or duplication categories, white circle; positive control genes, bold outline), and relationships between nodes as edges (edge colour denotes interaction type: genetic, blue; interolog, green; yeast two-hybrid, orange; other, grey). MCODE-identified complexes are outlined in grey and rank is indicated. Enlargements of positive control complexes for the Notch pathway and asymmetric cell division are shown.
Paper: Genome-wide analysis of Notch signalling in Drosophila by transgenic RNAi. Jennifer L. Mummery-Widmer, et al. Nature. 2009 Apr 23;458(7241):987-992. PMC2988197, F4
Pathway figure: Genome-wide analysis of Notch signalling in Drosophila by transgenic RNAi
